A microbial biotransformation rule
Aerobic Likelihood: Neutral
EAWAG-BBD Reaction(s):
- p-Cymene (CC(C)c1ccc(C)cc1) + NADH + O2 => p-Cumic alcohol (CC(C)c1ccc(CO)cc1) + NAD+ + OH-; catalysed by p-cymene methyl hydroxylase (EC 1.14.13.-); reference: Eaton RW. J Bacteriol (1997) 179(10): 3171-80.
- N,N-Diethyl-m-toluamide (CCN(CC)C(=O)c1cccc(C)c1) + H2O => N,N-diethyl-3-(hydroxymethyl)benzamide (CCN(CC)C(=O)c1cccc(CO)c1) + 4e-+4H+; catalysed by deet-monooxygenase (EC 1.14.-.-); reference: Helbling DE, Hollender J, Kohler HP, Singer H, Fenner K. Environ Sci Technol (2010) 44(17): 6621-7.
- 3-Hydroxytoluene (Cc1cccc(O)c1) + NADH + O2 => 3-Hydroxybenzyl alcohol (OCc1cccc(O)c1) + NAD+ + OH-; catalysed by 3,5-xylenol methylhydroxylase (EC 1.14.13.-); reference: Keat MJ, Hopper DJ. Biochem J (1978) 175(2): 649-58.
- 4-Hydroxytoluene (Cc1ccc(O)cc1) + H2O + acceptor + H2O + acceptor => 4-Hydroxybenzaldehyde (Oc1ccc(C=O)cc1) + 2e- + 2H+ + reduced acceptor + 2e- + 2H+ + reduced acceptor; catalysed by 4-cresol dehydrogenase (EC 1.17.99.1); via [4-hydroxybenzyl alcohol]; rule bt0001: primary Alcohol to Aldehyde; reference: McIntire W, Singer TP, Smith AJ, Mathews FS. Biochemistry (1986) 25(20): 5975-81.
- 1-Methylnaphthalene + NADH + H+ + O2 => 1-Hydroxymethylnaphthalene (OCc1cccc2ccccc12) + NAD+ + H2O; catalysed by 1-methylnaphthalene hydroxylase (EC 1.14.13.-); reference: Mahajan MC, Phale PS, Vaidyanathan CS. Arch Microbiol (1994) 161(5): 425-33.
- 2-Methylnaphthalene (Cc1ccc2ccccc2c1) + NADH + O2 + H+ => 2-Hydroxymethylnaphthalene (OCc1ccc2ccccc2c1) + NAD+ + H2O; catalysed by 2-methylnaphthalene hydroxylase (EC 1.14.13.-); reference: Mahajan MC, Phale PS, Vaidyanathan CS. Arch Microbiol (1994) 161(5): 425-33.
- Toluene (Cc1ccccc1) + NADH + H+ + 02 => Benzyl alcohol (OCc1ccccc1) + NAD+ + H2O; catalysed by xylene monooxygenase (EC 1.14.13.-); reference: Shaw JP, Harayama S. Eur J Biochem (1992) 209(1): 51-61.
- Toluene-4-sulfonate (Cc1ccc(cc1)S([O-])(=O)=O) + NADH + O2 => 4-Sulfobenzyl alcohol (OCc1ccc(cc1)S([O-])(=O)=O) + NAD+ + OH-; catalysed by toluenesulfonate methyl-monooxygenase (EC 1.14.13.-); reference: Locher HH, Leisinger T, Cook AM. J Bacteriol (1991) 173(12): 3741-8.
- m-Xylene (Cc1cccc(C)c1) + NADH + O2 => 3-Methylbenzyl alcohol (Cc1cccc(CO)c1) + NAD+ + H2O; catalysed by xylene monooxygenase (EC 1.14.13.-); reference: Suzuki M, Hayakawa T, Shaw JP, Rekik M, Harayama S. J Bacteriol (1991) 173(5): 1690-5.
- o-Xylene (Cc1ccccc1C) + NADH + O2 => 2-Methylbenzyl alcohol (Cc1ccccc1CO) + NAD+ + H2O; catalysed by xylene monooxygenase (EC 1.14.13.-); reference: Jorgensen C, Nielsen B, Jensen BK, Mortensen E. Biodegradation (1995) 6(2): 141-6.
- p-Xylene (Cc1ccc(C)cc1) + NADH + H+ + O2 => p-Methylbenzyl alcohol (Cc1ccc(CO)cc1) + NAD+ + H2O; catalysed by xylene monooxygenase (EC 1.14.13.-); reference: Shaw JP, Harayama S. Eur J Biochem (1992) 209(1): 51-61.
Similarities:
bt0332: aliphatic Methyl [H0] --> primary Alcohol
bt0333: aliphatic Methyl [H1] --> primary Alcohol
bt0334: aliphatic Methyl [H2] --> primary Alcohol
Enzymes whose known reactions match this rule in silico (enviLink): deet-monooxygenase (EC 1.14.-.-);  (EC 1.14.13.-).

Rule bt0036: aromatic Methyl -> primary Alcohol.